capsular polysaccharide biosynthetic gene cluster from Pasteurella multocida (MIBiG BGC0000734)

Organism: Pasteurella multocida (NCBI taxon 747)
Biosynthetic class: saccharide
Locus: AF067175.2
Annotation: completeness unknown, quality questionable.

Compounds
- capsular polysaccharide

Genes, in cluster order
- phyB (AAC67247.1; 408 aa, - strand): PhyB. predicted role: biosynthetic, additional; domains Capsule_synth
- phyA (AAC67248.1; 696 aa, - strand): PhyA. predicted role: biosynthetic, additional; domains Capsule_synth
- hyaE (AAC67249.1; 622 aa, + strand): HyaE
- hyaD (AAC67250.2; 972 aa, + strand): glycosyl transferase. predicted role: biosynthetic, additional; domains Glycos_transf_2
- hyaC (AAC67251.2; 390 aa, + strand): UDP-glucose dehydrogenase. predicted role: biosynthetic, additional
- AAC67252.2 (477 aa, + strand): HyaB/HyaA fusion protein. predicted role: biosynthetic, additional; domains Glycos_transf_2
- hexD (AAC67254.1; 393 aa, + strand): HexD. predicted role: transport; domains Poly_export
- hexC (AAC67255.1; 378 aa, + strand): HexC
- hexB (AAC67256.1; 265 aa, + strand): HexB
- hexA (AAC67257.1; 219 aa, + strand): HexA. predicted role: transport

References: PMID 9770287